EC 4.2.1.104: cyanase (BRENDA) (part 2 of 2)
Reaction: Cyanate + HCO3- + 2 H+ = NH3 + 2 CO2

Variants:
- Arg104, Glu107 and Ser130 are essential for enzyme activity of the fungal cyanase, irrespectively of substitution by Alanine or another amino-acid; Sordaria macrospora [Elleuche 2008]
- a delta cyn1 knockout in Sordaria macrospora is totally devoid of cyanase activity and shows an increased sensitivity to exogenously supplied cyanate in an arginine-depleted medium, defects in ascospore germination, but no other obvious morphological phenotype; Sordaria macrospora [Elleuche 2008]
- construction of CYN knockout plants; Arabidopsis thaliana [Qian 2011]
- mutant lacking the cynS gene, mutant is unable to use cyanate as the sole nitrogen source but shows the same resistance to cyanate as the wild-type strain, cynS-mutant is not affected in its ability to degrade cyanide, which unambiguously indicates that cyanate is not a central metabolite in cyanide assimilation; Ectopseudomonas oleovorans [Luque-Almagro 2008]
- targeted mutants of Synechococcus elongatus strain PCC7942 disrupted in the coding sequences of the gene encoding the cytosoliyc cyanase (CynS) to study metabolism of exogenously supplied cyanate; Synechococcus elongatus [Espie 2007]
- targeted mutants of Synechococcus elongatus strain PCC7942 impaired in the CO2-concentrating mechanism CCM to study metabolism of exogenously supplied cyanate in cyanobacteria, inactivation of CCM impairs metabolism of external cyanate by insufficient internal pools of HCO3- and CO2 resulting in low levels of the co-substrate bicarbonate that is required for cyanase activity; Synechococcus elongatus [Espie 2007]
- targeted mutants of Synechococcus elongatus strain PCC7942, disruption of the cynA gene, encoding a binding protein of a multicomponent ABC-transporter, inactivation of CynA does not affect cyanase function but inhibits decomposition of external cyanate; Synechococcus elongatus [Espie 2007]
- transfer of the cyanobacterial cyanase into Arabidopsis thaliana plants in order to enhance plant resistance against cyanate toxicity. The recombinant enzyme is active in transgenic plants. Transgenic Arabidopsis thaliana plants expressing the enzyme are exposed to cyanate, either applied by foliar spray or supplemented in growth medium, and show less reduction in pigment contents, antioxidant enzymes, carbohydrate contents, and reduced levels of plant growth retardation. Plant growth assays under cyanate stress show enhanced growth and biomass accumulation in cyanase overexpressors compared to control plants; Synechocystis sp. PCC 6803 [Kebeish 2017]
- E107A (site-directed mutagenesis, soluble, no activity); Sordaria macrospora [Elleuche 2008]
- E107D (site-directed mutagenesis, soluble, no activity); Sordaria macrospora [Elleuche 2008]
- E94L (site-directed mutagenesis, the mutant shows reduced activity compared to the wild-type enzyme. The mutant can form trimers or a mixture of polymers but not decamers); Arabidopsis thaliana [Qian 2011]
- R104A (site-directed mutagenesis, soluble, no activity); Sordaria macrospora [Elleuche 2008]
- R104L (site-directed mutagenesis, soluble, no activity); Sordaria macrospora [Elleuche 2008]
- S117A (site-directed mutagenesis, the mutant shows reduced activity compared to the wild-type enzyme. The mutant can form trimers or a mixture of polymers but not decamers); Arabidopsis thaliana [Qian 2011]
- S130A (site-directed mutagenesis, soluble, no activity); Sordaria macrospora [Elleuche 2008]
- S130T (site-directed mutagenesis, soluble, no activity); Sordaria macrospora [Elleuche 2008]

Subunits:
- CynS protomers form dimers through intricate interactions of their C-terminal domains. Both protomers contribute two beta-strands each to one continuous antiparallel beta-sheet, and the two beta-strands of one protomer are packed against a long alpha-helix from the other protomers within the dimer. Like EcCynS, SpCynS assembles into a ring-like decamer with 5/2 symmetry; Serratia proteamaculans [Butryn 2015]
- prokaryotic and eukaryotic cyanases all form homodecamers and have conserved active site residues, but display different surface areas between homodimers in the overall decameric structure. Monomer and dimer interfaces analysis, overview; Tetranychus urticae [Schlachter 2017]
- the monomers are composed of 2 domains, subunit arrangement, decamer is formed by 5 dimers assembled into a pentamer, model; Escherichia coli [Walsh 2000]
- x * 16362, amino acid sequence calculation; Synechococcus sp. [Harano 1997]
- x * 16530, recombinant enzyme, SDS-PAGE; Synechocystis sp. PCC 6803 [Kebeish 2017]
- x * 17008, calculated from amino acid sequence; Pseudomonas putida, Pseudomonas oleovorans [Gupta 2010]
- x * 50000, recombinant MBP-CynS fusion enzyme, SDS-PAGE; Synechococcus sp. [Kamennaya 2011]
- decamer (10 * 14000, estimated by gel filtration, SDS-PAGE, similar to apparent masses of cyanase of Escherichia coli); Thiohalophilus thiocyanatoxydans [Bezsudnova 2007]
- decamer (10 * 17000, SDS-PAGE); Escherichia coli [Walsh 2000]
- decamer (decameric structure required for activity); Escherichia coli [Anderson 1994]
- homodecamer; Serratia proteamaculans [Butryn 2015]
- homodecamer (10 * 21900, about, sequence calculation, homology modelling of monomers, coimmunoprecipitation, and gel filtration); Arabidopsis thaliana [Qian 2011]
- homodecamer (10 * 22000, about, sequence calculation, homology modelling of monomers, coimmunoprecipitation, and gel filtration); Oryza sativa [Qian 2011]
- homodecamer (10 * 60000, about, recombinant His-tagged enzyme, SDS-PAGE); Tetranychus urticae [Schlachter 2017]
- homodimer; Serratia proteamaculans [Butryn 2015]
- monomer (19000 recombinant enzyme + His-tag); Sordaria macrospora [Elleuche 2008]
- octamer (8 * 17000, octameric structure required for activity); Escherichia coli [Anderson 1988]
- octamer (8 * 17008, crystallographic data); Escherichia coli [Kim 1987]
- oligomer (8 or 10 * 16350 (4 or 5 disulfide linked dimers), amino acid sequence determination,); Escherichia coli [Chin 1983]
- oligomer (x * 14661, minimum molecular weight calculated from amino acid composition); Escherichia coli [Anderson 1980]
- oligomer (x * 15200, SDS-PAGE); Escherichia coli [Anderson 1980]

Molecular weight:
- 14000 Da (10 * 14000, estimated by gel filtration, SDS-PAGE, similar to apparent masses of cyanase of Escherichia coli); Thiohalophilus thiocyanatoxydans [Bezsudnova 2007]
- 14661 Da (x * 14661, minimum molecular weight calculated from amino acid composition); Escherichia coli [Anderson 1980]
- 150000 Da (E. coli, sucrose density gradient centrifugation, gel filtration); Escherichia coli [Anderson 1980]
- 15200 Da (x * 15200, SDS-PAGE); Escherichia coli [Anderson 1980]
- 16000 Da; Ectopseudomonas oleovorans [Luque-Almagro 2008]
- 16350 Da (8 or 10 * 16350 (4 or 5 disulfide linked dimers), amino acid sequence determination,); Escherichia coli [Chin 1983]
- 16362 Da (x * 16362, amino acid sequence calculation); Synechococcus sp. [Harano 1997]
- 17000 Da (10 * 17000, SDS-PAGE); Escherichia coli [Walsh 2000]
- 17000 Da (8 * 17000, octameric structure required for activity); Escherichia coli [Anderson 1988]
- 170000 Da (crystal structure); Escherichia coli [Walsh 2000]
- 17008 Da (8 * 17008, crystallographic data); Escherichia coli [Kim 1987]
- 17008 Da (x * 17008, calculated from amino acid sequence); Pseudomonas putida, Pseudomonas oleovorans [Gupta 2010]
- 172000 Da (homodecamer, gel filtration); Serratia proteamaculans [Butryn 2015]
- 18600 Da (calculated from amino acid sequence); Oryza sativa [Taiyoji 2009]
- 19000 Da (SDS-PAGE, monomer calculated: 18100 + His-tag: 600); Sordaria macrospora [Elleuche 2008]
- 21900 Da (10 * 21900, about, sequence calculation, homology modelling of monomers, coimmunoprecipitation, and gel filtration); Arabidopsis thaliana [Qian 2011]
- 22000 Da (10 * 22000, about, sequence calculation, homology modelling of monomers, coimmunoprecipitation, and gel filtration); Oryza sativa [Qian 2011]
- 220000 Da (protein-DNA complex, gel filtration); Serratia proteamaculans [Butryn 2015]
- 50000 Da (x * 50000, recombinant MBP-CynS fusion enzyme, SDS-PAGE); Synechococcus sp. [Kamennaya 2011]
- 60000 Da (recombinant monomeric His-tagged enzyme, gel filtration); Tetranychus urticae [Schlachter 2017]
- 670000 Da (recombinant decameric MBP-tagged enzyme, gel filtration); Tetranychus urticae [Schlachter 2017]
- 70000 Da (gel filtration); Thiohalophilus thiocyanatoxydans [Bezsudnova 2007]

pH optimum:
- 5.7; Oryza sativa [Qian 2011]
- 7; Escherichia coli [Taussig 1960]
- 7.4; Escherichia coli [Anderson 1980]
- 7.4 (assay at); Synechococcus sp. [Kamennaya 2011]
- 7.5 (assay at); Thiohalophilus thiocyanatoxydans, Tetranychus urticae [Bezsudnova 2007, Schlachter 2017]
- 7.6 (assay at); Tetranychus urticae [Wybouw 2012]
- 7.6 (potassium phosphate buffer (50 mM), 27°C, 10 min); Sordaria macrospora [Elleuche 2008]
- 7.7; Arabidopsis thaliana [Qian 2011]
- 8.1; Pseudomonas putida, Pseudomonas stutzeri [Grigoreva 2006]
- 8.1 (phosphate buffer); Pseudomonas putida, Pseudomonas stutzeri [Grigoreva 2006]
- 8.5; Ectopseudomonas oleovorans [Luque-Almagro 2008]

pH range:
- assay at pH values of 7.0, 8.0 and 9.1, no activity at pH 7.0, activity at pH 9.1 is 15.8% to 16% of the maximum; Pseudomonas putida [Grigoreva 2006]
- no activity at pH 7.0, activity at pH 9.1 is 15.8% to 16% of the maximum; Pseudomonas stutzeri [Grigoreva 2006]
- 4.4-8.8 (using potassium phosphate buffer (50 mM) the enzyme retains more than 50% activity over a wide pH range after incubation at 27°C for 10 min); Sordaria macrospora [Elleuche 2008]
- 4.8-8.8 (active within that range); Oryza sativa [Qian 2011]
- 6.7-8.8 (over 75% of maximal activity at pH 6.7-8.8, no activity at pH 5.7 and pH 4.8); Arabidopsis thaliana [Qian 2011]
- 9.1 (activity at pH 9.1 ia 16% of the activity at maximum); Pseudomonas putida, Pseudomonas stutzeri [Grigoreva 2006]

Temperature optimum:
- 26 °C; Synechococcus sp. [Kamennaya 2011]
- 27 °C (assay at); Arabidopsis thaliana, Oryza sativa [Qian 2011]
- 37 °C (assay at); Escherichia coli, Thiohalophilus thiocyanatoxydans, Tetranychus urticae [Anderson 1980, Guilloton 1987, Bezsudnova 2007, Wybouw 2012]
- 37 °C (in vivo assay at); Candidatus Nitrososphaera gargensis, Nitrospira moscoviensis [Palatinszky 2015]
- 65 °C; Ectopseudomonas oleovorans [Luque-Almagro 2008]

Temperature range:
- 19-34 °C (the enzyme activity increases concomitantly with increasing temperature, the activity is 2fold higher at 34°C compared to 19°C); Arabidopsis thaliana, Oryza sativa [Qian 2011]
- 27-80 °C (quite stable even at high temperatures); Sordaria macrospora [Elleuche 2008]
- 4-55 °C (activity range); Synechococcus sp. [Kamennaya 2011]

pH stability:
- 4.4-8.8 (using potassium phosphate buffer (50 mM) the enzyme retains more than 50% activity over a wide pH range after incubation at 27°C for 10 min); Sordaria macrospora [Elleuche 2008]

Thermal stability:
- 100 °C (1 min, complete loss of activity); Escherichia coli [Taussig 1960]
- 27-80 °C (quite stable even at high temperatures); Sordaria macrospora [Elleuche 2008]
- 30-70 °C (the thermostability range represents temperatures at which the enzyme retains more than 25% of its original activity after 30 min. Higher temperatures result in the irreversible inactivation of the enzyme); Ectopseudomonas oleovorans [Luque-Almagro 2008]
- 4-55 °C (CynS is rapidly inactivated at higher temperatures and only residual activity o f 0.09 U/mg occurs at 50°C); Synechococcus sp. [Kamennaya 2011]

Storage:
- -20°C, stable for weeks; Escherichia coli [Taussig 1960]

Organic solvents:
- SDS (stable after 2 h in 5% SDS at 37°C in 0.1 M potassium phosphate buffer); Thiohalophilus thiocyanatoxydans [Bezsudnova 2007]

Crystal structure:
- enzyme SpCynS as DNA-protein complex is crystallized as an impurity and its identity is determined using mass-spectrometric analysis. The crystals seems to have a ligand bound in the active site, glycerol molecules are bound at the entry to the active site of the enzyme. Mixing of 500 nl of 5.5 mg/ml protein-DNA complex in 20 mM MES potassium, pH 6.5, 60 mM KCl, 5 mM MgCl2, 2 mM DTT, with 500 nl of reservoir solution containing 0.1 M HEPES, pH 7.5, 2% v/v 2-propanol, 0.1 M sodium acetate, 18% w/v PEG 8000, and equilibration against 0.055 ml of reservoir solution, four months at 20°C, X-ray diffraction structure determination and analysis at 2.1 A resolution, the cryoprotecting solution consists of mother liquor containing 25% v/v glycerol, the crystals belong to space group P1, molecular replacement solution using the target DNA-protein complex or its components as a search model and the EcCynS crystal structure (PDB ID 1dw9) as a search model, modeling without ligand; Serratia proteamaculans [Butryn 2015]
- purified recombinant MBP-tagged enzyme, sitting drop vapor diffusion method, 13 mg/ml protein solution is mixed with crystallization solution, containing 0.1 M Tris, pH 7.5, 15% w/v PEG 6000, in a 1:1 ratio, about 2 months, room temperature, X-ray diffraction structure determination and analysis at 2.8 A resolution, molecular replacement using the crystal structure of Escherichia coli cyanase (PDB ID 2IV1) as the starting model; Tetranychus urticae [Schlachter 2017]
- selenomethionine-labeled purified recombinant enzyme, also crystals of enzyme with complexed inhibitors oxalate and chloride, 2 mM dithiothreitol, sitting drop vapour diffusion method, from 2.1 M ammonium sulfate, 50 mM Na2KPO4, pH 7.3, microseeding with large sitting drops at 18°C with wild-type crystals, 5-7 days, X-ray diffraction structure determinzation and analysis at 1.65 A resolution by multiwavelength anomalous diffraction MAD method; Escherichia coli [Walsh 2000]

Cloning:
- expressed in Escherichia coli; Synechococcus elongatus, Synechococcus sp. [Espie 2007]
- expressed in Escherichia coli, cyanase gene cynS not arranged in a three-gene cluster; Synechocystis sp. [Espie 2007]
- expression in Escherichia coli DH5 alpha; Ectopseudomonas oleovorans [Luque-Almagro 2008]
- expression in Escherichia coli strain M15; Sordaria macrospora [Elleuche 2008]
- gene Atcyn, DNA and amino acid sequence determination and analysis, phylogenetic analysis, expression in Escherichia coli strain BL21 (DE3) as His-tagged soluble protein; Arabidopsis thaliana [Qian 2011]
- gene cynS, cynS is presumably transcribed as part of the cynABDS operon, DNA and amino acid sequence determination and analysis, phylogenetic analysis; Prochlorococcus sp. [Kamennaya 2011]
- gene cynS, DNA and amino acid sequence determination and analysis; Candidatus Nitrososphaera gargensis [Palatinszky 2015]
- gene cynS, DNA and amino acid sequence determination and analysis, phylogenetic analysis, overexpression in Escherichia coli strain HMS174 as maltose-binding-protein fusion protein; Synechococcus sp. [Kamennaya 2011]
- gene cynS, DNA and amino acid sequence determination and analysis, tightly clustered with 2 genes located upstream, which encode proteins similar to the subunits of nitrate-nitrite transporter, complementation of deficient Escherichia coli strain; Synechococcus sp. [Harano 1997]
- gene cynS, functional recombinant expression of C-terminally His-tagged enzyme in Arabidopsis thaliana plants ecotype Columbia under control of the CaMV 35S promoter via the Agrobacterium tumefaciens (GV3101)-mediated floral dip transformation method, ammonia release assay, pigment contents, and total carbohydrate measurements of transgenic plants, overview; Synechocystis sp. PCC 6803 [Kebeish 2017]
- gene cynS, recombinant expression of N-terminally His6-tagged enzyme in Escherichia coli strain Rosetta (DE3) or Trichoplusia ni High Five cells; Serratia proteamaculans [Butryn 2015]
- gene cynS, tightly clustered with 4 putative molybdenum cofactor biosynthesis genes located downstream; Synechocystis sp. [Harano 1997]
- gene Oscyn, DNA and amino acid sequence determination and analysis, phylogenetic analysis, expression in Escherichia coli strain BL21 (DE3) as His-tagged soluble protein; Oryza sativa [Qian 2011]
- gene tetur28g02430, DNA and amino acid sequence determination and analysis, genomic and transcriptomic analysis, phylogenetic analysis, recombinant expression of MBP-tagged or N-terminally His-tagged enzyme in Escherichia coli strain BL21(DE3); Tetranychus urticae [Schlachter 2017]
- gene tetur28g02430, sequence comparisons and phylogenetic analysis, expression of His-tagged enzyme in Escherichia coli BL21(DE3) pLys, the Tetranychus urticae cyanase remains functionally active after horizontal gene transfer; Tetranychus urticae [Wybouw 2012]

Purification:
- B; Escherichia coli [Taussig 1960, Anderson 1980]
- co-purified with thiocyanate hydrolase of Thiohalophilus thiocyanoxidans, gel filtration and SDS-PAGE; Thiohalophilus thiocyanatoxydans [Bezsudnova 2007]
- partial; Escherichia coli [Taussig 1960]
- precipitation, chromatography; Ectopseudomonas oleovorans [Luque-Almagro 2008]
- recombinant CynS-MBP from Escherichia coli strain HMS174 by amylose affinity chromatography; Synechococcus sp. [Kamennaya 2011]
- recombinant His-tagged enzyme from Escherichia coli BL21(DE3) pLys by nickel affinity chromatography and dialysis; Tetranychus urticae [Wybouw 2012]
- recombinant His-tagged enzyme from Escherichia coli strain BL21(DE3) by nickel affinity chromatography, dialysis, and ultrafiltration, recombinant MBP-tagged enzyme from Escherichia coli strain BL21(DE3) by affinity chromatography, dialysis in presence of 5 mm maltose, ultrafiltration, and gel filtration; Tetranychus urticae [Schlachter 2017]
- recombinant His-tagged soluble CYN from Escherichia coli strain BL21(DE3) by nickel affinity chromatography; Arabidopsis thaliana, Oryza sativa [Qian 2011]
- recombinant N-terminally His6-tagged enzyme from Escherichia coli strain Rosetta (DE3) or Trichoplusia ni High Five cells by nickel affinity chromatography, anion and/or cation ion exchange chromatography, and gel filtration to over 90% purity; Serratia proteamaculans [Butryn 2015]

Renaturation:
- more than 85% renaturation after urea denaturation; Escherichia coli [Little 1987]

Application:
- biotechnology (analysis of strain characteristics for biotechnological application, detoxification of cyanide- or thiocyanate-containing soils and industrial effluents); Pseudomonas putida, Pseudomonas stutzeri [Grigoreva 2006]
- drug development (cyanase is potentially an attractive protein target for the development of acaricides); Tetranychus urticae [Schlachter 2017]
- environmental protection (cyanate and its derivatives are considered as environmental hazardous materials. Cyanate is released to the environment through many chemical industries and mining wastewater. Cyanase enzyme converts cyanate into CO2 and NH3 in a bicarbonate-dependent reaction. At low cyanate concentrations, the endogenous plant cyanases play a vital role in cyanate detoxification. But such cyanate biodegradation system is probably insufficient due to the excess cyanate concentrations at contaminated sites. Evaluation of transgenic plant resistance to cyanate stress. The enzyme is a candidate for developing novel ecofriendly phytoremediation systems for cyanate detoxification); Synechocystis sp. PCC 6803 [Kebeish 2017]
- environmental protection potential biotechnological application in environmental detoxification; Chromobacterium violaceum [Carepo 2004]
- molecular biology (analyses of conditions to metabolize exogenously supplied cyanate); Synechocystis sp. [Espie 2007]
- molecular biology (analyses of conditions to metabolize exogenously supplied cyanate, depending on proteins of the Cyn-ABDS operon, light, and on activity of the CO2-concentrating mechanism (CCM), low internal pools of HCO3- and CO2 result in an insufficient supply of bicarbonate); Synechococcus elongatus [Espie 2007]
- molecular biology (analyses of conditions to metabolize exogenously supplied cyanate, depending on proteins of the CynABDS operon, light, and on activity of the CO2-concentrating mechanism (CCM), inactivation of the cynS gene leads to inability of decomposition of external cyanate); Synechococcus elongatus [Espie 2007]
- molecular biology (analyses of conditions to metabolize exogenously supplied cyanate, depending on proteins of the CynABDS operon, light, and on activity of the CO2-concentrating mechanism (CCM), mutagensis of a periplasmatic binding protein of a multicomponent ABC-transporter (CynA), leads to inability of decomposition of external cyanate due to impaired cyanate uptake, cyanase function is not affected); Synechococcus elongatus [Espie 2007]
- molecular biology (analyses of conditions to metabolize exogenously supplied cyanate, depending on proteins of the operon CynABDS, light and internal pools of HCO3- and CO2); Synechococcus sp. [Espie 2007]

Names used:
- 107368746; Tetranychus urticae [Schlachter 2017]
- AtCYN; Arabidopsis thaliana [Qian 2011]
- cyanase; Synechococcus sp., Synechocystis sp., Escherichia coli, Thiohalophilus thiocyanatoxydans, Synechococcus elongatus, Pseudomonas putida, Pseudomonas stutzeri, Ectopseudomonas oleovorans, Sordaria macrospora [Harano 1997, Walsh 2000, Bezsudnova 2007, Espie 2007, Grigoreva 2006, Luque-Almagro 2008, Elleuche 2008]
- cyanate hydratase; Oryza sativa [Taiyoji 2009]
- cyanate hydrolase; Arabidopsis thaliana, Oryza sativa [Qian 2011]
- cyanate hydrolase (UniProt); Synechocystis sp. PCC 6803, Nitrospira moscoviensis [Kebeish 2017, Palatinszky 2015]
- cyanate lyase; Synechococcus sp., Arabidopsis thaliana, Oryza sativa [Kamennaya 2011, Qian 2011]
- CYN; Synechocystis sp. PCC 6803 [Kebeish 2017]
- CynS; Prochlorococcus sp., Synechococcus sp., Serratia proteamaculans, Synechocystis sp. PCC 6803, Candidatus Nitrososphaera gargensis, Nitrospira moscoviensis [Kamennaya 2011, Butryn 2015, Kebeish 2017, Palatinszky 2015]
- EC 4.3.99.1 (formerly); Synechococcus sp., Synechocystis sp., Escherichia coli [Harano 1997, Walsh 2000]
- Ngar_c31480; Candidatus Nitrososphaera gargensis [Palatinszky 2015]
- NITMOv2_1274; Nitrospira moscoviensis [Palatinszky 2015]
- OsCYN; Oryza sativa [Qian 2011]
- slr0899; Synechocystis sp. PCC 6803 [Kebeish 2017]
- SpCynS; Serratia proteamaculans [Butryn 2015]
- Spro_1533; Serratia proteamaculans [Butryn 2015]
- tetur28g02430; Tetranychus urticae [Schlachter 2017]

References:
[Taussig 1960] Taussig, A. The synthesis of the induced enzyme cyanase in E. coli (1960), Biochim. Biophys. Acta, 44, 510-519.
[Anderson 1980] Anderson, P.M. Purification and properties of the inducible enzyme cyanase (1980), Biochemistry, 19, 2882-2888.
[Guilloton 1987] Guilloton, M.; Karst, F. Isolation and characterization of Escherichia coli mutants lacking inducible cyanase (1987), J. Gen. Microbiol., 133, 645-653.
[Anderson 1988] Anderson, P.M.; Johnson, W.V.; Korte, J.J.; Xiong, X.; Sung, Y.C.; Fuchs, J.A. Reversible dissociation of active octamer of cyanase to inactive dimer promoted by alteration of the sulfhydryl group (1988), J. Biol. Chem., 263, 5674-5680.
[Anderson 1994] Anderson, P.M.; Korte, J.J.; Holcomb, T.A.; Cho, Y.; Son, C.; Sung, Y. Formation of intersubunit disulfide bonds and properties of the single histidine and cysteine residues in each subunit relative to the decameric structure of cyanase (1994), J. Biol. Chem., 269, 15036-15045.
[Little 1987] Little, R.M.; Anderson, P.M. Structural properties of cyanase. Denaturation, renaturation, and role of sulfhydryls and oligomeric structure in catalytic activity (1987), J. Biol. Chem., 262, 10120-10126.
[Kim 1987] Kim, K.H.; Honzatko, R.B.; Little, R.M.; Anderson, P.M. Preliminary X-ray crystallographic study of cyanase from Escherichia coli (1987), J. Mol. Biol., 198, 137-138.
[Chin 1983] Chin, C.C.Q.; Anderson, P.M.; Wold, F. The amino acid sequence of Escherichia coli cyanase (1983), J. Biol. Chem., 258, 276-282.
[Harano 1997] Harano, Y.; Suzuki, I.; Maeda, S.; Kaneko, T.; Tabata, S.; Omata, T. Identification and nitrogen regulation of the cyanase gene from the cyanobacteria Synechocystis sp. strain PCC 6803 and Synechococcus sp. strain PCC 7942 (1997), J. Bacteriol., 179, 5744-5750.
[Walsh 2000] Walsh, M.A.; Otwinowski, Z.; Perrakis, A.; Anderson, P.M.; Joachimiak, A. Structure of cyanase reveals that a novel dimeric and decameric arrangement of subunits is required for formation of the enzyme active site (2000), Structure, 8, 505-514.
[Carepo 2004] Carepo, M.S.; Azevedo, J.S.; Porto, J.I.; Bentes-Sousa, A.R.; Batista Jda, S.; Silva, A.L.; Schneider, M.P. Identification of Chromobacterium violaceum genes with potential biotechnological application in environmental detoxification (2004), Genet. Mol. Res., 3, 181-194.
[Bezsudnova 2007] Bezsudnova, E.Y.; Sorokin, D.Y.; Tikhonova, T.V.; Popov, V.O. Thiocyanate hydrolase, the primary enzyme initiating thiocyanate degradation in the novel obligately chemolithoautotrophic halophilic sulfur-oxidizing bacterium Thiohalophilus thiocyanoxidans (2007), Biochim. Biophys. Acta, 1774, 1563-1570.
[Espie 2007] Espie, G.S.; Jalali, F.; Tong, T.; Zacal, N.J.; So, A.K. Involvement of the cynABDS operon and the CO2-concentrating mechanism in the light-dependent transport and metabolism of cyanate by cyanobacteria (2007), J. Bacteriol., 189, 1013-1024.
[Grigoreva 2006] Grigoreva, N.V.; Kondrateva, T.F.; Krasilnikova, E.N.; Karavaiko, G.I. Mechanism of cyanide and thiocyanate decomposition by an association of Pseudomonas putida and Pseudomonas stutzeri strains (2006), Microbiology, 75, 266-273.
[Luque-Almagro 2008] Luque-Almagro, V.M.; Huertas, M.J.; Saez, L.P.; Luque-Romero, M.M.; Moreno-Vivian, C.; Castillo, F.; Roldan, M.D.; Blasco, R. Characterization of the Pseudomonas pseudoalcaligenes CECT5344 Cyanase, an enzyme that is not essential for cyanide assimilation (2008), Appl. Environ. Microbiol., 74, 6280-6288.
[Elleuche 2008] Elleuche, S.; Poeggeler, S. A cyanase is transcriptionally regulated by arginine and involved in cyanate decomposition in Sordaria macrospora (2008), Fungal Genet. Biol., 45, 1458-1469.
[Gupta 2010] Gupta, N.; Balomajumder, C.; Agarwal, V. Enzymatic mechanism and biochemistry for cyanide degradation: A review (2010), J. Hazard. Mater., 176, 1-13.
[Taiyoji 2009] Taiyoji, M.; Shitomi, Y.; Taniguchi, M.; Saitoh, E.; Ohtsubo, S. Identification of proteinaceous inhibitors of a cysteine proteinase (an Arg-specific gingipain) from Porphyromonas gingivalis in rice grain, using targeted-proteomics approaches (2009), J. Proteome Res., 8, 5165-5174.
[Kamennaya 2011] Kamennaya, N.A.; Post, A.F. Characterization of cyanate metabolism in marine Synechococcus and Prochlorococcus spp (2011), Appl. Environ. Microbiol., 77, 291-301.
[Qian 2011] Qian, D.; Jiang, L.; Lu, L.; Wei, C.; Li, Y. Biochemical and structural properties of cyanases from Arabidopsis thaliana and Oryza sativa (2011), PLoS ONE, 6, e18300.
[Wybouw 2012] Wybouw, N.; Balabanidou, V.; Ballhorn, D.J.; Dermauw, W.; Grbi?, M.; Vontas, J.; Van Leeuwen, T. A horizontally transferred cyanase gene in the spider mite Tetranychus urticae is involved in cyanate metabolism and is differentially expressed upon host plant change (2012), Insect Biochem. Mol. Biol., 42, 881-889.
[Butryn 2015] Butryn, A.; Stoehr, G.; Linke-Winnebeck, C.; Hopfner, K.P. Serendipitous crystallization and structure determination of cyanase (CynS) from Serratia proteamaculans (2015), Acta Crystallogr. Sect. F, 71, 471-476 .
[Kebeish 2017] Kebeish, R.; Al-Zoubi, O. Expression of the cyanobacterial enzyme cyanase increases cyanate metabolism and cyanate tolerance in Arabidopsis (2017), Environ. Sci. Pollut. Res. Int., 24, 11825-11835 .
[Schlachter 2017] Schlachter, C.R.; Klapper, V.; Wybouw, N.; Radford, T.; Van Leeuwen, T.; Grbic, M.; Chruszcz, M. Structural characterization of a eukaryotic cyanase from Tetranychus urticae (2017), J. Agric. Food Chem., 65, 5453-5462 .
[Palatinszky 2015] Palatinszky, M.; Herbold, C.; Jehmlich, N.; Pogoda, M.; Han, P.; von Bergen, M.; Lagkouvardos, I.; Karst, S.M.; Galushko, A.; Koch, H.; Berry, D.; Daims, H.; Wagner, M. Cyanate as an energy source for nitrifiers (2015), Nature, 524, 105-108 .